CLNS1A (chloride channel, nucleotide-sensitive, 1A)
Signalling relations curated in SPIKE. Organism: Homo sapiens.

Upstream: ATM regulates (effect not stated) CLNS1A by phosphorylation [Matsuoka 2007, PMID 17525332]
Interacts with: EIF4A2 (Y2H) [PMID 16169070, 17145710]